XMP biosynthesis via salvage pathway in Pseudomonas syringae pv. syringae (strain B728a)

Class: Purine metabolism

Sub-pathway: XMP from xanthine
Step 1 of 1: Xanthine phosphoribosyltransferase, gene xpt (Psyr_0076), UniProt Q500M2, EC 2.4.2.22
  XMP + diphosphate = xanthine + 5-phospho-alpha-D-ribose 1-diphosphate [RHEA:10800]
  Location: Cytoplasm
  Function: Converts the preformed base xanthine, a product of nucleic acid breakdown, to xanthosine 5'-monophosphate (XMP), so it can be reused for RNA or DNA synthesis.
  Evidence for the pathway: by sequence model
